Organism: Homo sapiens

Regulation collected from pathway and interaction resources:
1. CFL1 (Cofilin-1) inhibits [this gene product] [Adhesome, HINT, HPRD, HuRI, InnateDB, IntAct, KEGG, SPIKE, Wang; PMID 10592173, 10980704, 15364581, 16189514, 19704022, 25416956, 8913641, 33961781, 35271311, 29892012, 31515488, 32296183, 16713569]
2. PFN1 (Profilin-1) activates [this gene product] [Adhesome, BioGRID, DIP, HINT, HPRD, IntAct, KEGG-MEDICUS, Lit-BM-17, SPIKE, Wang; PMID 10411937, 10592173, 10600384, 17541406, 19000816, 563468, 9463375, 19338310, 32284999, 34785651, 35271311, 16189514, 8413665]
3. MMP14 (Matrix metalloproteinase-14) acts on [this gene product] [ACSN, Adhesome, SPIKE; PMID 21900405, 21909923, 18164686]
4. ARPC2 (Actin-related protein 2/3 complex subunit 2) activates [this gene product] [Adhesome, Wang; PMID 10592173, 9600938]
5. BAIAP2 (BAR/IMD domain-containing adapter protein 2) activates [this gene product] [HINT, Wang; PMID 19171758, 35271311]
6. CTTN (Src substrate cortactin) activates [this gene product] [Adhesome, KEGG, Wang; PMID 11018051, 7680654]
7. EZR (Ezrin) activates [this gene product] [Adhesome, HPRD, KEGG, SPIKE, Wang; PMID 7876308, 16189514]
8. FHOD1 (FH1/FH2 domain-containing protein 1) activates [this gene product] [BioGRID, SIGNOR; PMID 12665555, 14576350]
9. PRKCA (Protein kinase C alpha type) activates [this gene product] [Adhesome, Wang; PMID 10592173, 15590896]
10. VASP (Vasodilator-stimulated phosphoprotein) activates [this gene product] [Adhesome, KEGG, Wang; PMID 10592173, 1318192]
11. ABL1 (Tyrosine-protein kinase ABL1) inhibits [this gene product] [Adhesome; PMID 8294516]
12. CD2AP (CD2-associated protein) activates [this gene product] [SIGNOR; PMID 29175910]
13. CHUK (Inhibitor of nuclear factor kappa-B kinase subunit alpha) acts on [this gene product] [PhosphoPoint, SPIKE; PMID 17145710]
14. CKB (Creatine kinase B-type) activates [this gene product] [SIGNOR; PMID 19333390]
15. CSNK1A1 (Casein kinase I isoform alpha) acts on [this gene product] [HPRD, PhosphoPoint; PMID 12062430]
16. FKBP15 (FK506-binding protein 15) activates [this gene product] [SIGNOR; PMID 19121306]
17. GFAP (Glial fibrillary acidic protein) activates [this gene product] [SIGNOR; PMID 31626364]
18. HCK (Tyrosine-protein kinase HCK) acts on [this gene product] [HPRD, PhosphoPoint; PMID 12029088]
19. IGF2BP1 (Insulin-like growth factor 2 mRNA-binding protein 1) activates [this gene product] [SIGNOR; PMID 21734271]
20. IKBKB (Inhibitor of nuclear factor kappa-B kinase subunit beta) acts on [this gene product] [PhosphoPoint, SPIKE; PMID 17145710]
21. IKBKE (Inhibitor of nuclear factor kappa-B kinase subunit epsilon) acts on [this gene product] [PhosphoPoint, SPIKE; PMID 17145710]
22. ILK+LIMS1+LIMS2+LIMS3+LIMS4+PARVA complex activates [this gene product] [SIGNOR; PMID 27590440]
23. IQGAP1 (Ras GTPase-activating-like protein IQGAP1) activates [this gene product] [KEGG, SPIKE, Wang; PMID 9368021]
24. KDM1A (Lysine-specific histone demethylase 1A) inhibits [this gene product] [SPIKE; PMID 16140033]
25. LYN (Tyrosine-protein kinase Lyn) acts on [this gene product] [Adhesome, HPRD, PhosphoPoint; PMID 10403844]
26. MAP3K1 (Mitogen-activated protein kinase kinase kinase 1) acts on [this gene product] [PhosphoPoint, SPIKE; PMID 17145710]
27. MAP3K14 (Mitogen-activated protein kinase kinase kinase 14) acts on [this gene product] [PhosphoPoint, SPIKE; PMID 17145710]
28. MAP3K3 (Mitogen-activated protein kinase kinase kinase 3) acts on [this gene product] [PhosphoPoint, SPIKE; PMID 17145710]
29. MAP3K7 (Mitogen-activated protein kinase kinase kinase 7) acts on [this gene product] [PhosphoPoint, SPIKE; PMID 17145710]
30. MARCKS (Myristoylated alanine-rich C-kinase substrate) activates [this gene product] [Adhesome, Wang; PMID 1560845]
31. MYO5A (Unconventional myosin-Va) activates [this gene product] [SIGNOR; PMID 21077886]
32. NFIC (Nuclear factor 1 C-type) acts on [this gene product] [SPIKE; PMID 9571041]
33. NFYA+NFYB+NFYC complex activates [this gene product] [SPIKE; PMID 1762920]
34. NTN1 (Netrin-1) activates [this gene product] [SIGNOR; PMID 16980963]
35. PLD1 (Phospholipase D1) inhibits [this gene product] [Adhesome, HPRD; PMID 11373276]
36. PRKCD (Protein kinase C delta type) activates [this gene product] [HPRD, PhosphoPoint, Wang; PMID 11415434]
37. RDX (Radixin) activates [this gene product] [Adhesome, KEGG, Wang; PMID 10816569]
38. RHOA (Transforming protein RhoA) activates [this gene product] [Adhesome, KEGG, Wang; PMID 10592173]
39. RIPK1 (Receptor-interacting serine/threonine-protein kinase 1) acts on [this gene product] [PhosphoPoint, SPIKE; PMID 17145710]
40. RIPK2 (Receptor-interacting serine/threonine-protein kinase 2) acts on [this gene product] [PhosphoPoint, SPIKE; PMID 17145710]
41. RIPK3 (Receptor-interacting serine/threonine-protein kinase 3) acts on [this gene product] [PhosphoPoint, SPIKE; PMID 17145710]
42. SYN1 (Synapsin-1) activates [this gene product] [SIGNOR; PMID 15265865]
43. SYN2 (Synapsin-2) activates [this gene product] [SIGNOR; PMID 15265865]
44. SYN3 (Synapsin-3) activates [this gene product] [SIGNOR; PMID 15265865]
45. TAGLN2 (Transgelin-2) inhibits [this gene product] [SIGNOR; PMID 21577206]
46. WASF1 (Actin-binding protein WASF1) activates [this gene product] [HPRD, Wang; PMID 10381382]
47. WASF2 (Actin-binding protein WASF2) activates [this gene product] [HPRD, Wang; PMID 10381382]
48. WASF3 (Actin-binding protein WASF3) activates [this gene product] [HPRD, Wang; PMID 10381382]
49. Signalling regulators without a cited paper, each activates [this gene product]: ACTN1+TLN1+VCL, ACTN1+TLN2+VCL, ACTN4+TLN1+VCL, ACTN4+TLN2+VCL, ACTR2+ACTR3+ARPC1A+ARPC1B+ARPC2+ARPC3+ARPC4+ARPC5+ARPC5L, TLN1+VCL, TLN2+VCL [KEGG-MEDICUS]; AFDN, MSN, MYL12B, MYL2, MYL9, PFN3, WAS, WASL [KEGG, Wang]; CDC42, EVL, SAR1A, THRA [KEGG]; CNN1, MYL10, MYL11, MYL12A, MYL5, MYL7, PRKCB, PRKCE, PRKCG, PRKCH, PRKCQ [Wang]
50. Signalling regulators without a cited paper, each inhibits [this gene product]: CASP3, CASP6, CASP7 [KEGG]
51. SRF (Serum response factor) induces transcription of [this gene product] [ARACNe-GTEx, DoRothEA-A, ENCODE-proximal, ExTRI, GEREDB, HOCOMOCO, NTNU.Curated, ORegAnno, PAZAR, ReMap, DoRothEA confidence A; PMID 15837932, 1762920, 18804439, 9571041]
52. NFYA (Nuclear transcription factor Y subunit alpha) induces transcription of [this gene product] [DoRothEA-A, JASPAR, NTNU.Curated, ORegAnno, PAZAR, ReMap, DoRothEA confidence A; PMID 1762920]
53. NFYB (Nuclear transcription factor Y subunit beta) induces transcription of [this gene product] [DoRothEA-A, ORegAnno, PAZAR, ReMap, DoRothEA confidence A; PMID 1762920]
54. TBP (TATA-box-binding protein) regulates transcription of [this gene product] [PAZAR, ReMap, DoRothEA confidence B; PMID 9571041]
55. hsa-miR-33a-5p targets the mRNA of [this gene product] [miRTarBase; PMID 25544258]
56. hsa-miR-644a targets the mRNA of [this gene product] [miRTarBase; PMID 23091630]
57. Binding partners, no direction known: ABRA [HINT, HPRD; PMID 11983702, 33961781]; [this gene product] [BioGRID, DIP, HINT, HPRD, HuRI, InnateDB, IntAct; PMID 9209005, 17404223, 18234857, 19000816, 20383143, 25502805, 25910212, 25979418, 29116080, 36586407, 36790143, 37749275, 38603491, 16189514, 21516116, 25416956, 29892012, 31515488, 32296183]; ACTC1 [HINT, HPRD, SPIKE; PMID 33961781, 8913639, 16189514]; ACTG1 [HINT, HPRD, HuRI, InnateDB, IntAct, SPIKE; PMID 25910212, 16189514, 25416956, 21516116, 29892012, 30886144, 31515488, 32296183]; ACTN1 [Adhesome, Wang; PMID 10592173, 5667356]; ACTN2 [DIP, Wang; PMID 20383143]; ACTN3 [HINT, Wang; PMID 20383143]; ACTN4 [KEGG, Wang]; APP [HINT, InnateDB, IntAct, SPIKE; PMID 16049941, 32814053, 17145710]; ARHGAP24 [Adhesome, Wang; PMID 15611138]; ARPC1B [HINT, HPRD, Wang; PMID 11533442, 11721045, 35271311]; ARPC5 [KEGG, Wang]; ATF7IP [HPRD, SPIKE; PMID 15231748]; BCAR1 [Adhesome, SPIKE; PMID 18164686]; CAP1 [HINT, HPRD; PMID 33961781, 35271311, 8761950]; CAP2 [HINT, InnateDB, IntAct; PMID 25910212, 33961781, 35271311, 25416956]; CAPZA1 [HINT, HPRD; PMID 35271311, 8639502]; CCT2 [HINT, HPRD; PMID 11580269, 35271311, 38307855, 10748209]; CCT4 [HINT, HPRD; PMID 35271311, 38307855, 10604479]; CCT5 [HINT, HPRD; PMID 11580269, 35271311, 38307855]; CCT8 [HINT, HPRD; PMID 35271311, 38307855, 10748209]; CFL2 [HINT, HPRD, HuRI, InnateDB, IntAct, SPIKE, Wang; PMID 25910212, 35271311, 16189514, 25416956, 21516116, 31515488, 32296183]; CFTR [HINT, IntAct; PMID 22038833, 25712891, 29924966]; CLIC4 [HPRD, SPIKE; PMID 11563969, 16189514]; CPNE1 [HPRD, SPIKE; PMID 12522145, 16189514]; CPNE4 [HPRD, SPIKE; PMID 12522145, 16189514]; CSRP1 [Adhesome, Wang; PMID 16336664]; CTNNA1 [KEGG, Wang]; DSTN [HINT, HPRD, HuRI, InnateDB, IntAct, SPIKE; PMID 35271311, 16189514, 25416956, 29892012, 31515488, 32296183]; DUSP19 [HuRI, IntAct; PMID 32296183]
58. Binding partners, no direction known: EEF1A1 [BioGRID, HPRD; PMID 34248858, 11854414]; EHHADH [HuRI, InnateDB, IntAct; PMID 25416956, 31515488, 32296183]; EMD [HINT, HPRD, InnateDB, SPIKE; PMID 12670476, 15328537, 17620012, 16189514]; FLNA [Adhesome, Wang; PMID 325564]; GAPDH [HPRD, SPIKE; PMID 11846445, 17145710]; GRB2 [Adhesome, SPIKE; PMID 19380743, 17145710]; GSN [BioGRID, HINT, HPRD; PMID 15215896, 33961781, 35271311, 10945978]; HIP1R [BioGRID, HINT; PMID 16415883, 11889126]; HNRNPD [HINT, Lit-BM-17, SPIKE; PMID 15047060, 15231747, 17145710]; HNRNPU [HINT, HPRD; PMID 15711563, 18710935]; HSPA8 [HINT, Lit-BM-17, SPIKE; PMID 15047060, 19338310, 17145710]; HSPB1 [Adhesome, Wang; PMID 11960785]; KEAP1 [Adhesome, Wang; PMID 14764898]; LASP1 [Adhesome, HPRD, Wang; PMID 12432067, 9848085]; LGALS13 [HPRD, InnateDB; PMID 15009185]; MYH9 [Adhesome, KEGG, Wang; PMID 10592173]; NCALD [HPRD, SPIKE; PMID 11964161, 16189514]; NCF1 [BioGRID, HINT, HPRD, Lit-BM-17, SPIKE; PMID 11027608, 16375898]; NEXN [Adhesome, Wang; PMID 15823560]; NTAQ1 [InnateDB, IntAct; PMID 25416956, 29892012, 31515488]; P2RX7 [HPRD, SPIKE; PMID 11707406, 16189514]; PAK1 [Adhesome, Wang; PMID 9298982]; PARVA [Adhesome, Wang; PMID 10592173, 11134073]; PARVB [Adhesome, KEGG, Wang; PMID 10592173]; PFDN1 [HPRD, SPIKE; PMID 11535601, 16189514]; PFN2 [HINT, HPRD, SPIKE, Wang; PMID 33961781, 35271311, 10600384, 16189514]; PIP5K1C [KEGG, Wang]; PLCG1 [Adhesome, MPPI; PMID 9270879, 12226755]; PLEC [Adhesome, Wang; PMID 15128297]; PTN [HPRD, SPIKE; PMID 9739080, 16713569]
59. Binding partners, no direction known: RAC1 [Adhesome, HPRD, SPIKE; PMID 11027608, 16189514]; RAC2 [HPRD, SPIKE; PMID 11027608, 16189514]; S100A11 [HINT, HPRD; PMID 10851017, 14623863]; SMAD3 [HPRD, SPIKE; PMID 15527767, 17145710]; SMAD9 [HPRD, SPIKE; PMID 15231748, 16189514]; SMARCA4 [HINT, HPRD, InnateDB, SPIKE; PMID 15985610, 32001526, 35271311, 35477757, 36496390, 9845365, 21300803, 17145710]; SRC [Adhesome, SPIKE; PMID 19903481]; SSH1 [Adhesome, BioGRID, HINT, HPRD, SPIKE; PMID 11832213, 33961781, 16513117]; SYNJ2BP [HINT, HPRD; PMID 11673475, 11696420]; TJP1 [DOMINO, KEGG, SPIKE, Wang; PMID 16944923, 17145710]; TLN1 [Adhesome, Wang; PMID 2121138]; TMSB4X [HPRD, KEGG, Wang; PMID 11812134]; TNS1 [Adhesome, Wang; PMID 8195290]; TPM1 [HPRD, SPIKE; PMID 9108196, 16189514]; TPM3 [HPRD, SPIKE; PMID 9108196, 16189514]; VCL [Adhesome, KEGG, Wang; PMID 10592173, 6789327, 6802502]; VSNL1 [HPRD, SPIKE; PMID 8780737, 16713569]; XPO6 [HPRD, SPIKE; PMID 14592989, 16189514]; ZYX [Adhesome, KEGG, Wang; PMID 10592173]

Intercellular roles and location: ecm, extracellular, intracellular, intracellular intercellular related, tight junction
SIGNOR pathways: Axon guidance
NetPath pathways: Epidermal growth factor receptor (EGFR)

Target: ACTB
Identifier: P60709
Protein name: Actin, cytoplasmic 1